16S-rRNA-uracil1498 (cpd21836) in ModelSEED biochemistry

formula C9H10N2O12P2R2, charge -2; SMILES *OP(=O)([O-])OC[C@H]1O[C@@H](n2ccc(=O)[nH]c2=O)[C@H](O)[C@@H]1OP(=O)([O-])O*

Synonyms: 16S rRNA uracil; 16S rRNA uridine; 18S rRNA uridine; 18S rRNA uridine1191; 21S rRNA uridine; 23S rRNA uracil; 25S-rRNA-uracil-2634; 25S-rRNA-uracil-2843

MetaCyc 16S-rRNA-Uracil, 16S-rRNA-uracil1498, 16S-rRNA-uridines

Formed in:
- H2O + H+ + 16S-rRNA-cytidine1402 <=> NH3 + 16S-rRNA-uracil1498 (rxn44621, EC 3.5.4.35, 3.5.4.36)
Consumed in:
- S-Adenosyl-L-methionine + 16S-rRNA-uracil1498 <=> S-Adenosyl-homocysteine + H+ + 16S-rRNA-N3-methyluracil1498 (rxn21980, EC 2.1.1.193, 2.1.1.312)
- ATP + H+ + C15812 + 16S-rRNA-uracil1498 + 2 Reduced-ferredoxins <=> PPi + AMP + 2 Oxidized-ferredoxins + Sulfur-Carrier-Proteins-ThiI + tRNA-4-thiouridine (rxn40986, EC 2.8.1.4)
- 16S-rRNA-uracil1498 <=> 16S-rRNA-pseudouridine516 (rxn41377, EC 5.4.99.-)
- S-Adenosyl-L-methionine + 16S-rRNA-uracil1498 <=> S-Adenosyl-homocysteine + H+ + tRNA-containing-5Me-uridine54 (rxn41518, EC 2.1.1.35)
- S-Adenosyl-L-methionine + 16S-rRNA-uracil1498 <=> H+ + 5-Methylthioadenosine + CPD-8539 (rxn43518, EC 2.5.1.25)
- FADH2 + 16S-rRNA-uracil1498 + METHYLENE-THF-GLU-N <=> FAD + THF-GLU-N + tRNA-containing-5Me-uridine54 (rxn44298, EC 2.1.1.74)
- S-Adenosyl-L-methionine + 16S-rRNA-uracil1498 <=> H+ + 5-Methylthioadenosine + 3-[(3S)-3-amino-3-carboxypropyl]uridine(47) in tRNA(Phe) (rxn48744)
- H+ + 16S-rRNA-uracil1498 + METHYLENE-THF-GLU-N + NADH-P-OR-NOP <=> NAD-P-OR-NOP + THF-GLU-N + tRNA-containing-5Me-uridine54 (rxn60020)